MNXR164322: reaction in the MetaNetX namespace

Reaction: a 2,3-dihydroxybenzoyl-[aryl-carrier protein] + H(+) + AMP = an aryl-carrier protein + 2,3-dihydroxybenzoyl-5'-AMP
Mass and charge balanced.
Compounds:
- a 2,3-dihydroxybenzoyl-[aryl-carrier protein] (MNXM1089652; metacycM:23-dihydroxybenzoyl-acp), C21H29N3O11PS*2, charge -1, SMILES [*]N[C@@H](COP(=O)([O-])OCC(C)(C)[C@@H](O)C(=O)NCCC(=O)NCCSC(=O)C1=C(O)C(O)=CC=C1)C([*])=O
- H(+) (MNXM1; mnx:PROTON), H, charge 1, SMILES [H+]
- AMP (MNXM728294; chebi:456215), C10H12N5O7P, charge -2, SMILES NC1=NC=NC2=C1N=CN2[C@@H]1O[C@H](COP(=O)([O-])[O-])[C@@H](O)[C@H]1O
- an aryl-carrier protein (MNXM1089678; metacycM:Aryl-Carrier-Proteins), C14H25N3O8PS*2, charge -1, SMILES [*]N[C@@H](COP(=O)([O-])OCC(C)(C)[C@@H](O)C(=O)NCCC(=O)NCCS)C([*])=O
- 2,3-dihydroxybenzoyl-5'-AMP (MNXM1978; chebi:57417), C17H17N5O10P, charge -1, SMILES NC1=NC=NC2=C1N=CN2[C@@H]1O[C@H](COP(=O)([O-])OC(=O)C2=C(O)C(O)=CC=C2)[C@@H](O)[C@H]1O

The same reaction in each source database:
- MetaCyc RXN-19446: (2,3-dihydroxybenzoyl)adenylate + an aryl-carrier protein => a 2,3-dihydroxybenzoyl-[aryl-carrier protein] + AMP + H+
